Compound: D-Fructose 1-phosphate
KEGG compound C01094

Properties
Formula: C6H13O9P
Exact mass: 260.0297
Mol weight: 260.14

Reactions
ATP + D-Fructose <=> ADP + D-Fructose 1-phosphate (R00866, EC 2.7.1.3)
ATP + D-Fructose 1-phosphate <=> ADP + beta-D-Fructose 1,6-bisphosphate (R02071, EC 2.7.1.56)
D-Fructose 1-phosphate <=> Glycerone phosphate + D-Glyceraldehyde (R02568, EC 4.1.2.13)
Protein N(pi)-phospho-L-histidine + D-Fructose <=> Protein histidine + D-Fructose 1-phosphate (R03232, EC 2.7.1.202)
Acyl phosphate + D-Fructose <=> Carboxylate + D-Fructose 1-phosphate (R08407, EC 2.7.1.61)
D-Fructose 1-phosphate + H2O <=> D-Fructose + Orthophosphate (R08548, EC 3.1.3.68)
Methylglyoxal + D-Fructose 1-phosphate <=> D-Glyceraldehyde + 6-Deoxy-5-ketofructose 1-phosphate (R10050, EC 2.2.1.11)
ATP + D-Fructose 1-phosphate <=> ADP + D-Fructose 1,6-bisphosphate (R13203, EC 2.7.1.56)

Pathways
Fructose and mannose metabolism (map00051)
Phenylalanine, tyrosine and tryptophan biosynthesis (map00400)
Metabolic pathways (map01100)
Microbial metabolism in diverse environments (map01120)
Phosphotransferase system (PTS) (map02060)

Cross-references
CAS: 15978-08-2
PubChem: 4329
ChEBI: 18105 37515
KNApSAcK: C00019676
PDB-CCD: F1X[PDBj]
J-GLOBAL: J219.923H
